EC 5.3.2.8: 4-oxalomesaconate tautomerase

Reaction catalysed:
- (1E)-4-oxobut-1-ene-1,2,4-tricarboxylate = 4-carboxy-2-hydroxy-cis,cis-muconate
Comments:
- This enzyme has been characterized from the bacterium Pseudomonas putida KT2440 and is involved in the degradation pathway of syringate and gallate.
- It catalyzes the interconversion of two of the tautomers of 4-oxalomesaconate, a reaction that can also occur spontaneously.
- Formerly EC 5.3.3.16.
Class: Isomerases (EC 5.-.-.-) > Intramolecular oxidoreductases (EC 5.3.-.-) > Interconverting keto- and enol-groups (EC 5.3.2.-)
Rhea reactions: (1E)-4-oxobut-1-ene-1,2,4-tricarboxylate = 4-carboxy-2-hydroxy-cis,cis-muconate (RHEA:28931)

Swiss-Prot proteins (1 in 1 organisms):
- Pseudomonas putida (strain ATCC 47054 / DSM 6125 / CFBP 8728 / NCIMB 11950 / KT2440): galD (Q88JY0)
